MNXR135890: Lysophospholipase L2 (2-acylglycerophosphoglycerol, n-C18:0)

Reaction: sn-glycero-3-phospho-(1'-rac-glycerol) (MNXM1106891) + octadecanoate (MNXM236) = 2-Acyl-sn-glycero-3-phosphoglycerol octadecanoyl (MNXM146501) + H2O (WATER)
Not balanced or not checked.
Compounds:
- sn-glycero-3-phospho-(1'-rac-glycerol) (MNXM1106891; chebi:84515), C6H14O8P, charge -1, SMILES O=P([O-])(OCC(O)CO)OC[C@H](O)CO
- octadecanoate (MNXM236; chebi:25629), C18H35O2, charge -1, SMILES CCCCCCCCCCCCCCCCCC(=O)[O-]
- 2-Acyl-sn-glycero-3-phosphoglycerol octadecanoyl (MNXM146501; seedM:cpd15348)
- H2O (WATER; mnx:WATER), H2O, charge 0, SMILES [H]O[H]
EC numbers: 3.1.1.5 (lysophospholipase)

The same reaction in each source database:
- ModelSEED rxn08850 (Lysophospholipase L2 (2-acylglycerophosphoglycerol, n-C18:0); LPLIPAL2G180): H2O + 2-Acyl-sn-glycero-3-phosphoglycerol octadecanoyl = H+ + ocdca + Glycerophosphoglycerol
